RHEA:66816: tetrahydroxoborate(in) + 2 Na(+)(in) = tetrahydroxoborate(out) + 2 Na(+)(out)

Left side:
- tetrahydroxoborate [tetrahydroxoborate(1−)] (inside): CHEBI:41132; formula BH4O4, charge -1; SMILES O[B-](O)(O)O
- 2 x Na(+) [sodium(1+)] (inside): CHEBI:29101; formula Na, charge 1; SMILES [Na+]
Right side:
- tetrahydroxoborate [tetrahydroxoborate(1−)] (outside): CHEBI:41132; formula BH4O4, charge -1; SMILES O[B-](O)(O)O
- 2 x Na(+) [sodium(1+)] (outside): CHEBI:29101; formula Na, charge 1; SMILES [Na+]
Reaction SMILES (left to right): [H]O[B-](O[H])(O[H])O[H].[Na+].[Na+]>>[H]O[B-](O[H])(O[H])O[H].[Na+].[Na+]
Status: approved, transport across a membrane, chemically balanced.

Enzymes curated in Swiss-Prot (2 proteins, 2 organisms):
- Homo sapiens (Human): SLC4A11, Solute carrier family 4 member 11 (Q8NBS3; physiological direction left-to-right; experimental; PMID:15525507)
- Mus musculus (Mouse): Slc4a11, Solute carrier family 4 member 11 (A2AJN7; physiological direction left-to-right; by similarity)

Literature: PMID:15525507
